N-[6,6-dimethyl-5-[(1-methyl-4-piperidinyl)-oxomethyl]-1,4-dihydropyrrolo[3,4-c]pyrazol-3-yl]-3-methylbutanamide
Type: chemical
Organism: Homo sapiens
Identifier: CHEBI:91371

Targets:
1. N-[6,6-dimethyl-5-[(1-methyl-4-piperidinyl)-oxomethyl]-1,4-dihydropyrrolo[3,4-c]pyrazol-3-yl]-3-methylbutanamide (chemical) down-regulates CDK1 by chemical inhibition. Other
2. N-[6,6-dimethyl-5-[(1-methyl-4-piperidinyl)-oxomethyl]-1,4-dihydropyrrolo[3,4-c]pyrazol-3-yl]-3-methylbutanamide (chemical) down-regulates CDK2 by chemical inhibition. Other
3. N-[6,6-dimethyl-5-[(1-methyl-4-piperidinyl)-oxomethyl]-1,4-dihydropyrrolo[3,4-c]pyrazol-3-yl]-3-methylbutanamide (chemical) down-regulates CDK4 by chemical inhibition. Other
4. N-[6,6-dimethyl-5-[(1-methyl-4-piperidinyl)-oxomethyl]-1,4-dihydropyrrolo[3,4-c]pyrazol-3-yl]-3-methylbutanamide (chemical) down-regulates CDK5 by chemical inhibition. Other
5. N-[6,6-dimethyl-5-[(1-methyl-4-piperidinyl)-oxomethyl]-1,4-dihydropyrrolo[3,4-c]pyrazol-3-yl]-3-methylbutanamide (chemical) down-regulates CDK7 by chemical inhibition. Other
6. N-[6,6-dimethyl-5-[(1-methyl-4-piperidinyl)-oxomethyl]-1,4-dihydropyrrolo[3,4-c]pyrazol-3-yl]-3-methylbutanamide (chemical) down-regulates CDK9 by chemical inhibition. Other